MNXR189456: methylglutamate dehydrogenase

Reaction: AH2 + formaldehyde + L-glutamate = N-methyl-L-glutamate + A + H2O
Not balanced or not checked.
Compounds:
- AH2 (MNXM1105763; chebi:17499), H4*, charge 0, SMILES [H][*]([H])([H])[H]
- formaldehyde (MNXM1364673; chebi:16842), CH2O, charge 0, SMILES [H]C([H])=O
- L-glutamate (MNXM741173; chebi:29985), C5H8NO4, charge -1, SMILES [NH3+][C@@H](CCC(=O)[O-])C(=O)[O-]
- N-methyl-L-glutamate (MNXM2141; chebi:29083), C6H10NO4, charge -1, SMILES C[NH2+][C@@H](CCC(=O)[O-])C(=O)[O-]
- A (MNXM35; chebi:13193), H4*, charge 0, SMILES [H][*]([H])([H])[H]
- H2O (WATER; mnx:WATER), H2O, charge 0, SMILES [H]O[H]
EC numbers: 1.5.99.5 (methylglutamate dehydrogenase)

The same reaction in each source database:
- Rhea 22572: N-methyl-L-glutamate + A + H2O = formaldehyde + L-glutamate + AH2
